EC 5.4.99.31: thalianol synthase (BRENDA)
Reaction: (3S)-2,3-epoxy-2,3-dihydrosqualene = thalianol
Class: Isomerases > Intramolecular transferases > Transferring other groups
Synonyms: THAS1
MetaCyc pathways: thalianol and derivatives biosynthesis

Protein in Arabidopsis thaliana: studied in [Fazio 2004, de Silva 2011]; THAS1 (Q9FI37) [Loeschcke 2017]
Natural substrates and products in Arabidopsis thaliana: (3S)-2,3-epoxy-2,3-dihydrosqualene -> thalianol [Loeschcke 2017]
Substrates and products in Arabidopsis thaliana: (3S,22S)-2(3),-22(23)-bis-oxidosqualene -> (3S,13S,14R,21S)-21(22)-epoxy-malabarica-8,17-dien-3-ol [Fazio 2004]; (S)-squalene-2,3-epoxide -> (3S,13S,14R)-malabarica-8,17,21-trien-3-ol (product: i.e. thalianol) [Fazio 2004]
Expression in Arabidopsis thaliana: down-regulated (the Ca2+-dependent lipid-binding protein is a transcriptional repressor of THAS1) [de Silva 2011]; up-regulated (THAS1 expression is induced by gravity and light) [de Silva 2011]
Variants in Arabidopsis thaliana: 2,3-oxidosqualene production is implemented and subsequently combined with different cyclization reactions catalyzed by the representative oxidosqualene cyclases CAS1 (cycloartenol synthase), LUP1 (lupeol synthase), THAS1 (thalianol synthase) and MRN1 (marneral synthase), derived from model plant Arabidopsis thaliana, in the two alternative hosts for biosynthesis of cyclic plant triterpenes, the metabolically versatile photosynthetic alpha-proteobacterium Rhodobacter capsulatus strain SB1003 and cyanobacterium Synechocystis sp. PCC 6803, triterpene pathway design, overview. While successful accumulation of 2,3-oxidosqualene can be detected by LC-MS analysis in both hosts, cyclase expression results in differential production profiles. CAS1 catalyzes conversion to only cycloartenol, but expression of LUP1 yields lupeol and a triterpenoid matching an oxidation product of lupeol, in both hosts. In contrast, THAS1 expression does not lead to cyclic product formation in either host, whereas MRN1-dependent production of marnerol and hydroxymarnerol is observed in Synechocystis but not in Rhodobacter capsulatus. 2,3-Oxidosqualene cyclization in heterologous phototrophic bacteria is basically feasible but efficient conversion depends on both the respective cyclase enzyme and individual host properties [Loeschcke 2017]
Cloning in Arabidopsis thaliana: gene THAS1, recombinant expression in Rhodobacter capsulatus strain SB1003. and Synechocystis sp. PCC 6803 using promoters Pnif and PcoaT, coexpression with CAS1, LUP1, and MRN1. Subcloning in Saccharomyces cerevisiae strain GIL77. Isolation of triterpenes, while cycloartenol and lupeol represent typical plant triterpenes with tetracyclic plant sterol and pentacyclic plant triterpene scaffolds, respectively, thalianol and marneral exhibit more unusual tri- and monocyclic structures [Loeschcke 2017]
Names used in Arabidopsis thaliana: THAS1 [de Silva 2011, Loeschcke 2017]; At5g48010 (locus name) [Loeschcke 2017]

References:
[Fazio 2004] Fazio, G.C.; Xu, R.; Matsuda, S.P. Genome mining to identify new plant triterpenoids (2004), J. Am. Chem. Soc., 126, 5678-5679.
[de Silva 2011] de Silva, K.; Laska, B.; Brown, C.; Sederoff, H.W.; Khodakovskaya, M. Arabidopsis thaliana calcium-dependent lipid-binding protein (AtCLB): a novel repressor of abiotic stress response (2011), J. Exp. Bot., 62, 2679-2689.
[Loeschcke 2017] Loeschcke, A.; Dienst, D.; Wewer, V.; Hage-Huelsmann, J.; Dietsch, M.; Kranz-Finger, S.; Hueren, V.; Metzger, S.; Urlacher, V.B.; Gigolashvili, T.; Kopriva, S.; Axmann, I.M.; Drepper, T.; Jaeger, K.E. The photosynthetic bacteria Rhodobacter capsulatus and Synechocystis sp. PCC 6803 as new hosts for cyclic plant triterpene biosynthesis (2017), PLoS ONE, 12, e0189816 .